gomesin
Homo sapiens, Comparative Toxicogenomics Database, MeSH C415987

Effects on cell and tissue processes:
- 2-(2-amino-3-methoxyphenyl)-4H-1-benzopyran-4-one inhibits the reaction [gomesin results in increased cell death], in Cell Line, Tumor (PMID 20433817)
- 2-(4-morpholinyl)-8-phenyl-4H-1-benzopyran-4-one inhibits the reaction [gomesin results in increased cell death], in Cell Line, Tumor (PMID 20433817)
- gomesin results in increased cell death, in Cell Line, Tumor (PMID 20433817)
- Nimodipine inhibits the reaction [gomesin results in increased cell death], in Cell Line, Tumor (PMID 20433817)
- Staurosporine inhibits the reaction [gomesin results in increased cell death], in Cell Line, Tumor (PMID 20433817)
- 2-(2-amino-3-methoxyphenyl)-4H-1-benzopyran-4-one inhibits the reaction [gomesin results in increased response to oxidative stress], in Cell Line, Tumor (PMID 20433817)
- 2-(4-morpholinyl)-8-phenyl-4H-1-benzopyran-4-one inhibits the reaction [gomesin results in increased response to oxidative stress], in Cell Line, Tumor (PMID 20433817)
- gomesin results in increased response to oxidative stress, in Cell Line, Tumor (PMID 20433817)
- Nimodipine inhibits the reaction [gomesin results in increased response to oxidative stress], in Cell Line, Tumor (PMID 20433817)
- Staurosporine inhibits the reaction [gomesin results in increased response to oxidative stress], in Cell Line, Tumor (PMID 20433817)
